Type: protein
Organism: Homo sapiens

Targets:
1. [this protein] up-regulates Actin_cytoskeleton_reorganization (phenotype) (indirect). PMID 18667433
2. [this protein] up-regulates the activity of CDH4. PMID 22820501

Regulator: PFN1
Identifier: P07737
Protein name: Profilin-1